Organism: Homo sapiens

Regulation collected from pathway and interaction resources:
- Signalling regulators without a cited paper, each inhibits [this gene product]: PRKAG2 [KEGG]
- AR (Androgen receptor) regulates transcription of [this gene product] [HTRIdb; PMID 20610535]
- 5283560 acts on [this gene product] [Guide2Pharma; PMID 12220620]
- Binding partners, no direction known: SREBF1 [KEGG]

Intercellular roles and location: cell surface, intracellular, plasma membrane, receptor, transmembrane

Target: GPR3
Identifier: P46089
Protein name: G protein-coupled receptor 3